Curated chemical-gene interactions, Comparative Toxicogenomics Database
Organism: Oryctolagus cuniculus

The compound results in decreased activity of protein:
- PNPLA8 (PMID 15153555)

Interactions in context:
- the compound inhibits the reaction [t-butyl acetylene results in decreased activity of CYP2E1 protein mutant form] (PMID 15379534)
- the compound promotes the reaction [t-butyl acetylene results in decreased activity of CYP2E1 protein] (PMID 15379534)
- the compound inhibits the reaction [PDGFB protein results in increased phosphorylation of PDGFRB protein] (PMID 16527993)

Compound: cumene hydroperoxide (MeSH C007164)
